# Targets of RAD6

Organism: Saccharomyces cerevisiae S288C
Source: Saccharomyces Genome Database

Activated targets (4):
- PHO5 (YBR093C), acid phosphatase PHO5
- PHO81 (YGR233C), Pho81p
- ARN1 (YHL040C), siderophore transporter
- PHO84 (YML123C), phosphate transporter PHO84

Regulator gene: YGL058W, E2 ubiquitin-conjugating protein RAD6
